Data on one enzyme class from the literature (BRENDA) (part 2 of 2)
Reaction: ATP + 6-hydroxymethyl-7,8-dihydropterin = AMP + 6-hydroxymethyl-7,8-dihydropterin diphosphate

Chhabra, S.; Newman, J.; Peat, T.S.; Fernley, R.T.; Caine, J.; Simpson, J.S.; Swarbrick, J.D. Crystallization and preliminary X-ray analysis of 6-hydroxymethyl-7,8-dihydropterin pyrophosphokinase from Staphylococcus aureus (2010), Acta Crystallogr. Sect. F, 66, 575-578.
Organisms: Staphylococcus aureus
Substrates and products: ATP + 6-hydroxymethyl-7,8-dihydropteridine => AMP + 6-hydroxymethyl-7,8-dihydropteridine diphosphate
Metals and ions: Mg2+ (dependent on)
Function: metabolism (6-hydroxymethyl-7,8-dihydropterin pyrophosphokinae is a committed enzyme in the folate pathway of Streptococcus aureus playing an integral role in the biosynthesis of tetrahydrofolate)
Crystal structure: sitting drop vapor diffusion method, using 1.08 M sodium malonate pH 7, 0.09 M bis-Tris pH 6.5, 0.175 M sodium formate, and 0.01 M sodium acetate pH 4.6
Cloning: expressed in Escherichia coli BL21(DE3) cells
Purification: Ni-NTA column chromatography and Superdex 75 gel filtration

Shi, G.; Shaw, G.; Li, Y.; Wu, Y.; Yan, H.; Ji, X. Bisubstrate analog inhibitors of 6-hydroxymethyl-7,8-dihydropterin pyrophosphokinase: new lead exhibits a distinct binding mode (2012), Bioorg. Med. Chem., 20, 4303-4309.
Organisms: Escherichia coli
Substrates and products: ATP + 6-hydroxymethyl-7,8-dihydropteridine -> AMP + 6-hydroxymethyl-7,8-dihydropteridine diphosphate
Metals and ions: Mg2+ (required)
Inhibitors (-): 2-amino-7,7-dimethyl-4-oxo-3,4,7,8-tetrahydropteridine-6-carboxylic acid (2-[2-[5-(6-amino-purin-9-yl)-3,4-dihydroxy-tetrahydro-furan-2-ylmethanesulfonyl]-ethylcarbamoyl]-ethyl)-amide (about 45% residual activity at 0.01 mM, about 30% residual activity at 0.02 mM, about 15% residual activity at 0.05 mM, almost complete inhibition at 0.1 mM); 5'-S-[1-(2-{[(2-amino-7,7-dimethyl-4-oxo-3,4,7,8-tetrahydropteridin-6-yl)carbonyl]amino}ethyl)piperidin-4-yl]-5'-thioadenosine; P1-(6-hydroxymethylpterin)-P4-(5'-adenosyl)tetraphosphate
IC50: 0.00953 mM for 2-amino-7,7-dimethyl-4-oxo-3,4,7,8-tetrahydropteridine-6-carboxylic acid (2-[2-[5-(6-amino-purin-9-yl)-3,4-dihydroxy-tetrahydro-furan-2-ylmethanesulfonyl]-ethylcarbamoyl]-ethyl)-amide (in 100 mM Tris, pH 8.3, at 23°C)
Crystal structure: complexed with inhibitor 2-amino-7,7-dimethyl-4-oxo-3,4,7,8-tetrahydropteridine-6-carboxylic acid (2-[2-[5-(6-amino-purin-9-yl)-3,4-dihydroxy-tetrahydro-furan-2-ylmethanesulfonyl]-ethylcarbamoyl]-ethyl)-amide, sitting drop vapor diffusion method, using 25% (w/v) PEG 3350 and 0.2 M NaCl in 0.1 M HEPES, pH 7.5

Shi, G.; Shaw, G.; Liang, Y.H.; Subburaman, P.; Li, Y.; Wu, Y.; Yan, H.; Ji, X. Bisubstrate analogue inhibitors of 6-hydroxymethyl-7,8-dihydropterin pyrophosphokinase: New design with improved properties (2012), Bioorg. Med. Chem., 20, 47-57.
Organisms: Escherichia coli
Substrates and products: ATP + 6-hydroxymethyl-7,8-dihydropteridine -> AMP + 6-hydroxymethyl-7,8-dihydropteridine diphosphate
Metals and ions: Mg2+ (required, 5 mM MgCl2 used in assay conditions)
Inhibitors (-): 2-amino-6-[(2-[4-[5-(6-amino-purin-9-yl)-3,4-dihydroxy-tetrahydrofuran-2-ylmethylsulfanyl]-piperidin-1-yl]-ethylamino)-methyl]-3H-pteridin-4-one; 2-amino-6-[(2-[4-[5-(6-amino-purin-9-yl)-3,4-dihydroxy-tetrahydrofuran-2-ylmethylsulfanyl]-piperidin-1-yl]-ethylamino)-methyl]-7,7-dimethyl-7,8-dihydro-3H-pteridin-4-one; 2-amino-7,7-dimethyl-4-oxo-3,4,7,8-tetrahydro-pteridine-6-carboxylic acid (2-[4-[5-(6-amino-purin-9-yl)-3,4-dihydroxy-tetrahydro-furan-2-ylmethylsulfanyl]-piperidin-1-yl]-ethyl)-amide; 6-hydroxymethyl-7,7-dimethyl-7,8-dihydropterin; 6-hydroxymethyl-7-methyl-7-phenethyl-7,8-dihydropterin; P1-(6-hydroxymethylpterin)-P2-(5'-adenosyl)diphosphate; P1-(6-hydroxymethylpterin)-P3-(5'-adenosyl)triphosphate; P1-(6-hydroxymethylpterin)-P4-(5'-adenosyl)tetraphosphate
IC50: 0.00316 mM for 2-amino-7,7-dimethyl-4-oxo-3,4,7,8-tetrahydro-pteridine-6-carboxylic acid (2-[4-[5-(6-amino-purin-9-yl)-3,4-dihydroxy-tetrahydro-furan-2-ylmethylsulfanyl]-piperidin-1-yl]-ethyl)-amide (in 100 mM Tris, pH 8.3, temperature not specified in the publication); 0.1 mM for 2-amino-6-[(2-[4-[5-(6-amino-purin-9-yl)-3,4-dihydroxy-tetrahydrofuran-2-ylmethylsulfanyl]-piperidin-1-yl]-ethylamino)-methyl]-3H-pteridin-4-one (IC50 above 0.1 mM, in 100 mM Tris, pH 8.3, temperature not specified in the publication)
Crystal structure: in complex with 2-amino-6-[(2-{4-[5-(6-amino-purin-9-yl)-3,4-dihydroxy-tetrahydrofuran-2-ylmethylsulfanyl]-piperidin-1-yl}-ethylamino)-methyl]-3H-pteridin-4-one, 2-amino-6-[(2-{4-[5-(6-amino-purin-9-yl)-3,4-dihydroxy-tetrahydrofuran-2-ylmethylsulfanyl]-piperidin-1-yl}-ethylamino)-methyl]-7,7-dimethyl-7,8-dihydro-3H pteridin-4-one, or 2-amino-7,7-dimethyl-4-oxo-3,4,7,8-tetrahydro-pteridine-6-carboxylic acid (2-{4-[5-(6-amino-purin-9-yl)-3,4-dihydroxy-tetrahydro-furan-2-ylmethylsulfanyl]-piperidin-1-yl}-ethyl)-amide, sitting drop vapor diffusion method, using 20% or 25% (w/v) PEG 3350 as precipitant, at 19°C

Pemble, C.W.; Mehta, P.K.; Mehra, S.; Li, Z.; Nourse, A.; Lee, R.E.; White, S.W. Crystal structure of the 6-hydroxymethyl-7,8-dihydropterin pyrophosphokinase-dihydropteroate synthase bifunctional enzyme from Francisella tularensis (2010), PLoS ONE, 5, e14165.
Organisms: Francisella tularensis, Francisella tularensis LVS
Substrates and products: ATP + 6-hydroxymethyl-7,8-dihydropteridine => AMP + 6-hydroxymethyl-7,8-dihydropteridine diphosphate [Francisella tularensis, Francisella tularensis LVS]; the enzyme does not hydrolyze alpha,beta-methyleneadenosine 5-triphosphate [Francisella tularensis, Francisella tularensis LVS]
Metals and ions: Mg2+ (contains two Mg2+ ions) [Francisella tularensis]
Subunits: monomer (1 * 50509, the bifunctional enzyme HPPK-DHPS exists mainly as a monomer in solution, calculated from amino acid sequence) [Francisella tularensis]; monomer (1 * 53000, the bifunctional enzyme HPPK-DHPS exists mainly as a monomer in solution, sedimentation velocity and equilibrium analysis) [Francisella tularensis]
Molecular weight: 50509 Da (1 * 50509, the bifunctional enzyme HPPK-DHPS exists mainly as a monomer in solution, calculated from amino acid sequence) [Francisella tularensis]; 53000 Da (1 * 53000, the bifunctional enzyme HPPK-DHPS exists mainly as a monomer in solution, sedimentation velocity and equilibrium analysis) [Francisella tularensis]
Crystal structure: apoenzyme and in complex with substrate 6-hydroxymethyl-7,8-dihydropteridine or 2-(7-amino-1-methyl-4,5-dioxo-1,4,5,6-tetrahydorpyrimido[4,5-c]pyridazin-3-yl)propanoic acid, sitting drop vapor diffusion method, using 90 mM Tris (pH 8.0), 190 mM sodium acetate, 24% (w/v) polyethylene glycol (PEG) 4000, and 17% (v/v) glycerol, at 18°C [Francisella tularensis]
Cloning: expressed in Escherichia coli BL21 cells [Francisella tularensis]
Purification: Ni-NTA column chromatography and Superdex 75 gel filtration [Francisella tularensis]

Yan, H.; Ji, X. Role of protein conformational dynamics in the catalysis by 6-hydroxymethyl-7,8-dihydropterin pyrophosphokinase (2011), Protein Pept. Lett., 18, 328-335.
Organisms: Escherichia coli
Substrates and products: ATP + 6-hydroxymethyl-7,8-dihydropteridine -> AMP + 6-hydroxymethyl-7,8-dihydropteridine diphosphate
Metals and ions: Mg2+ (two Mg2+ ions are required for catalysis)
Variants: R84A (the mutation causes little changes in either dissociation constants or kinetic constants of the enzyme-catalyzed reaction except that the rate constant for the chemical step of the forward reaction decreases by a factor of 4); W89A (the mutation does not have any significant effects on the Kd and the rate constants for the binding of MgATP, but the Kd for 6-hydroxymethyl-7,8-dihydropteridine of the mutant increases by a factor of 6.5. The mutation decreases the rate constant for the chemical step of the forward reaction by a factor of about 23 and the rate constant for the chemical step of the reverse reaction by a factor of about 33)
Subunits: x * 18000, SDS-PAGE
Molecular weight: 18000 Da (x * 18000, SDS-PAGE)

Gao, K.; He, H.; Yang, M.; Yan, H. Molecular dynamics simulations of the Escherichia coli HPPK apo-enzyme reveal a network of conformational transitions (2015), Biochemistry, 54, 6734-6742.
Organisms: Escherichia coli
Reaction and mechanism: ATP + 6-hydroxymethyl-7,8-dihydropterin = AMP + 6-hydroxymethyl-7,8-dihydropterin diphosphate (during its catalytic cycle, the enzyme must assume at least five liganded forms: the apoenzyme form (without either of the substrates), the binary substrate complex with MgATP, the ternary substrate complex (Michaelis complex) with MgATP and 2-amino-4-hydroxy-6-hydroxymethyl-7,8-dihydropteridine, the ternary product complex with AMP and 6-hydroxymethyl-7,8-dihydropterin diphosphate (HPPP), and the binary product complex with HPPP)
Natural substrates and products: ATP + 2-amino-4-hydroxy-6-hydroxymethyl-7,8-dihydropteridine -> AMP + (2-amino-4-hydroxy-7,8-dihydropteridin-6-yl)methyl diphosphate
Cofactors: ATP
Metals and ions: Mg2+ (required)
Function: metabolism (6-hydroxymethyl-7,8-dihydropterin diphosphokinase catalyzes the first reaction in the folate biosynthetic pathway); putative large-scale induced-fit conformational change of enzyme HPPK. The loops 2 and 3 remain rather flexible when the enzyme is in its apoform, but loops 2 and 3 adopt the open, semi-open, and closed conformations throughout its catalytic cycle, flexibility of the three catalytic loops in the apoform of the enzyme. Molecular dynamics simulations of the apoenzyme at two different temperatures, overview; physiological function (the enzyme is essential for microbial growth)
Subunits: the enzyme has an alphabetaalpha fold with a central six-stranded beta-sheet sandwiched by two alpha-helices on either side

Yun, M.K.; Hoagland, D.; Kumar, G.; Waddell, M.B.; Rock, C.O.; Lee, R.E.; White, S.W. The identification, analysis and structure-based development of novel inhibitors of 6-hydroxymethyl-7,8-dihydropterin pyrophosphokinase (2014), Bioorg. Med. Chem., 22, 2157-2165.
Organisms: Escherichia coli
Reaction and mechanism: ATP + 6-hydroxymethyl-7,8-dihydropterin = AMP + 6-hydroxymethyl-7,8-dihydropterin diphosphate (in the enzyme mechanism, the assembly of the pterin-binding pocket depends on ATP-dependent conformational changes in the three active site loops)
Natural substrates and products: ATP + 2-amino-4-hydroxy-6-hydroxymethyl-7,8-dihydropteridine -> AMP + (2-amino-4-hydroxy-7,8-dihydropteridin-6-yl)methyl diphosphate
Cofactors: ATP
Metals and ions: Mg2+ (required)
Inhibitors (-): 2-amino-8-(2-oxo-2-phenylethoxy)-1,4,5,9-tetrahydro-6H-purin-6-one; 2-amino-8-hydroxy-1,4,5,9-tetrahydro-6H-purin-6-one; 2-amino-8-[2-(2-methylphenyl)-2-oxoethoxy]-1,4,5,9-tetrahydro-6H-purin-6-one; 2-amino-8-[2-(3-methylphenyl)-2-oxoethoxy]-1,4,5,9-tetrahydro-6H-purin-6-one; 2-amino-8-[2-(4-fluorophenyl)-2-oxoethoxy]-1,4,5,9-tetrahydro-6H-purin-6-one; 2-amino-8-[2-(4-hydroxyphenyl)-2-oxoethoxy]-1,4,5,9-tetrahydro-6H-purin-6-one; 2-amino-8-[2-(4-methoxyphenyl)-2-oxoethoxy]-1,4,5,9-tetrahydro-6H-purin-6-one; 2-amino-8-[2-(4-methylphenyl)-2-oxoethoxy]-1,4,5,9-tetrahydro-6H-purin-6-one; 4-[(2-amino-6-oxo-4,5,6,9-tetrahydro-1H-purin-8-yl)methyl]benzonitrile; 4-[[(2-amino-6-oxo-4,5,6,9-tetrahydro-1H-purin-8-yl)oxy]acetyl]benzonitrile; identification of several enzyme inhibitors that contain an aryl substituted 8-thioguanine scaffold. The compounds engage the enzyme pterin-binding pocket and an induced cryptic pocket, preliminary structure activity relationship profile, binding structures, overview
Function: metabolism (essential enzyme in the microbial folate biosynthetic pathway); movements of Arg82 and Arg92 adjacent to the phosphate groups of the bound ATP play an essential role in HPPK catalysis; physiological function (essential enzyme in the microbial folate biosynthetic pathway)
Variants: the enzyme is minimally biotinylated by reaction with EZ-Link sulfo-NHS-LC-LC-biotin
pH optimum: 8.5 (assay at)
Temperature optimum: 23 °C (assay at)
Application: drug development (the enzyme is a target for antimicrobial development)

Shaw, G.X.; Li, Y.; Shi, G.; Wu, Y.; Cherry, S.; Needle, D.; Zhang, D.; Tropea, J.E.; Waugh, D.S.; Yan, H.; Ji, X. Structural enzymology and inhibition of the bi-functional folate pathway enzyme HPPK-DHPS from the biowarfare agent Francisella tularensis (2014), FEBS J., 281, 4123-4137.
Organisms: Francisella tularensis, Francisella tularensis SCHU S4
Reaction and mechanism: ATP + 6-hydroxymethyl-7,8-dihydropterin = AMP + 6-hydroxymethyl-7,8-dihydropterin diphosphate (ordered kinetic mechanism, with Mg2+-dependent ATP binding followed by rapid addition of 2-amino-4-hydroxy-6-hydroxymethyl-7,8-dihydropteridine) [Francisella tularensis]
Natural substrates and products: ATP + 2-amino-4-hydroxy-6-hydroxymethyl-7,8-dihydropteridine -> AMP + (2-amino-4-hydroxy-7,8-dihydropteridin-6-yl)methyl diphosphate [Francisella tularensis, Francisella tularensis SCHU S4]; the bifunctional enzyme comprises the 6-hydroxymethyl-7,8-dihydropterin pyrophosphokinase (HPPK) activity and dihydropteroate synthase (DHPS) activity, EC 2.5.1.15, the latter is very low due, at least in part, to the lack of a key residue that interacts with the substrate p-aminobenzoic acid [Francisella tularensis, Francisella tularensis SCHU S4]
Cofactors: ATP [Francisella tularensis]
Metals and ions: Mg2+ (required) [Francisella tularensis]
Inhibitors (-): 2-amino-7,7-dimethyl-4-oxo-3,4,7,8-tetrahydro-pteridine-6-carboxylic acid (2-(2-[5-(6-amino-purin-9-yl)-3,4-dihydroxy-tetrahydro-furan-2-ylmethanesulfonyl]-thylcarbamoyl)-ethyl)-amide (2-amino-7,7-dimethyl-4-oxo-3,4,7,8-tetrahydro-pteridine-6-carboxylic acid (2-(2-[5-(6-amino-purin-9-yl)-3,4-dihydroxy-tetrahydro-furan-2-ylmethanesulfonyl]-thylcarbamoyl)-ethyl)-amide, structure of the enzyme complex with HP-26. HP-26 has significant isozyme selectivity. HP-26 is an excellent lead for developing therapeutic agents for tularemia) [Francisella tularensis]; 5'-S-[1-(2-([(2-amino-7,7-dimethyl-4-oxo-3,4,7,8-tetrahydropteridin-6-yl)carbonyl]amino)ethyl)piperidin-4-yl]-5'-thioadenosine (5'-S-[1-(2-([(2-amino-7,7-dimethyl-4-oxo-3,4,7,8-tetrahydropteridin-6-yl)carbonyl]amino)ethyl)piperidin-4-yl]-5'-thioadenosine, structure of the enzyme complex with HP-18. HP-18 has significant isozyme selectivity) [Francisella tularensis]
Ki: 0.0024 mM for 2-amino-7,7-dimethyl-4-oxo-3,4,7,8-tetrahydro-pteridine-6-carboxylic acid (2-(2-[5-(6-amino-purin-9-yl)-3,4-dihydroxy-tetrahydro-furan-2-ylmethanesulfonyl]-thylcarbamoyl)-ethyl)-amide (pH 8.3, 30°C, recombinant enzyme) [Francisella tularensis]; 0.085 mM for 5'-S-[1-(2-([(2-amino-7,7-dimethyl-4-oxo-3,4,7,8-tetrahydropteridin-6-yl)carbonyl]amino)ethyl)piperidin-4-yl]-5'-thioadenosine (pH 8.3, 30°C, recombinant enzyme) [Francisella tularensis]
IC50: 0.0051 mM for 2-amino-7,7-dimethyl-4-oxo-3,4,7,8-tetrahydro-pteridine-6-carboxylic acid (2-(2-[5-(6-amino-purin-9-yl)-3,4-dihydroxy-tetrahydro-furan-2-ylmethanesulfonyl]-thylcarbamoyl)-ethyl)-amide (pH 8.3, 30°C, recombinant enzyme) [Francisella tularensis]; 0.18 mM for 5'-S-[1-(2-([(2-amino-7,7-dimethyl-4-oxo-3,4,7,8-tetrahydropteridin-6-yl)carbonyl]amino)ethyl)piperidin-4-yl]-5'-thioadenosine (pH 8.3, 30°C, recombinant enzyme) [Francisella tularensis]
KM: steady-state kinetic analysis [Francisella tularensis]; 0.0018 mM for 2-Amino-4-hydroxy-6-hydroxymethyl-7,8-dihydropteridine (pH 8.3, 30°C, recombinant enzyme) [Francisella tularensis]; 0.019 mM for ATP (pH 8.3, 30°C, recombinant enzyme) [Francisella tularensis]
kcat: 0.17 s-1 for 2-Amino-4-hydroxy-6-hydroxymethyl-7,8-dihydropteridine (pH 8.3, 30°C, recombinant enzyme) [Francisella tularensis]
pH optimum: 8.3 (assay at) [Francisella tularensis]
Temperature optimum: 30 °C (assay at) [Francisella tularensis]
Crystal structure: purified enzyme in complex with inhibitor HP-26, sitting drop vapour diffusion method, mixing of 300 nl 11 mg/ml protein in 25 mM HEPES, pH 7.5, 150 mM NaCl, 10% glycerol, 2 mM TCEP, and saturated HP-26, with 300 nl well solution containing 28% w/v poly(ethylene glycol) monomethyl ether 2000, and 100 mM Bis-Tris, pH 6.5, X-ray diffraction structure determination and analysis at 1.7 A resolution [Francisella tularensis]
Cloning: gene folK, sequence comparisons, recombinant expression of His6-tagged and maltose-binding-protein-tagged enzyme in Escherichia coli strain BL21-CodonPlus(DE3)-RIL [Francisella tularensis]
Purification: recombinant His6-tagged and maltose-binding-protein-tagged enzyme from Escherichia coli strain BL21-CodonPlus(DE3)-RIL by nickel affinity chromatography and ultrafiltration, the tags are cleaved off by TEV protease, followed by gel filtration [Francisella tularensis]
Application: drug development (the enzyme is a target for antibiotic development) [Francisella tularensis]

Dennis, M.L.; Chhabra, S.; Wang, Z.C.; Debono, A.; Dolezal, O.; Newman, J.; Pitcher, N.P.; Rahmani, R.; Cleary, B.; Barlow, N.; Hattarki, M.; Graham, B.; Peat, T.S.; Baell, J.B.; Swarbrick, J.D. Structure-based design and development of functionalized mercaptoguanine derivatives as inhibitors of the folate biosynthesis pathway enzyme 6-hydroxymethyl-7,8-dihydropterin pyrophosphokinase from Staphylococcus aureus (2014), J. Med. Chem., 57, 9612-9626.
Organisms: Staphylococcus aureus
Natural substrates and products: ATP + 2-amino-4-hydroxy-6-hydroxymethyl-7,8-dihydropteridine -> AMP + (2-amino-4-hydroxy-7,8-dihydropteridin-6-yl)methyl diphosphate
Cofactors: ATP
Metals and ions: Mg2+ (required)
Inhibitors (-): 8-mercaptoguanine; structure-based design and development of functionalized mercaptoguanine derivatives as inhibitors of the folate biosynthesis pathway enzyme 6-hydroxymethyl-7,8-dihydropterin diphosphokinase from Staphylococcus aureus, binding of an S8-functionalized derivative of 8-mercaptoguanine, overview. Synthesis and binding analysis of a set of analogues including a compound displaying over 20fold higher affinity for SaHPPK than 8-mercaptoguanine. A number of the compounds exhibit low micromolar affinity for dihydropteroate synthase (DHPS, EC 2.5.1.15), the adjacent, downstream enzyme to HPPK, and may thus represent bienzyme inhibitors
Function: metabolism (the enzyme is involved in the folate biosynthesis pathway catalyzing the diphosphoryl transfer from ATP to 6-hydroxymethyl-7,8-dihydropterin)
Crystal structure: X-ray diffraction crystal structure analysis of both the SaHPPK/inhibitor/cofactor analogue ternary and the SaHPPK/cofactor analogue binary complexes

Dennis, M.L.; Pitcher, N.P.; Lee, M.D.; DeBono, A.J.; Wang, Z.C.; Harjani, J.R.; Rahmani, R.; Cleary, B.; Peat, T.S.; Baell, J.B.; Swarbrick, J.D. Structural basis for the selective binding of inhibitors to 6-hydroxymethyl-7,8-dihydropterin pyrophosphokinase from Staphylococcus aureus and Escherichia coli (2016), J. Med. Chem., 59, 5248-5263.
Organisms: Escherichia coli, Staphylococcus aureus
Natural substrates and products: ATP + 2-amino-4-hydroxy-6-hydroxymethyl-7,8-dihydropteridine -> AMP + (2-amino-4-hydroxy-7,8-dihydropteridin-6-yl)methyl diphosphate [Staphylococcus aureus, Escherichia coli]
Cofactors: ATP [Staphylococcus aureus, Escherichia coli]
Metals and ions: Mg2+ (required) [Staphylococcus aureus, Escherichia coli]
Inhibitors (-): 2-(((2-amino-6-oxo-6,9-dihydro-1H-purin-8-yl)thio)methyl)-5-fluorobenzonitrile [Escherichia coli, Staphylococcus aureus]; 2-(((2-amino-6-oxo-6,9-dihydro-1H-purin-8-yl)thio)methyl)-benzonitrile [Escherichia coli, Staphylococcus aureus]; 2-((2-amino-6-oxo-6,9-dihydro-1H-purin-8-yl)thio)-N,N-diethylacetamide [Escherichia coli, Staphylococcus aureus]; 2-((2-amino-6-oxo-6,9-dihydro-1H-purin-8-yl)thio)-N,N-dimethylacetamide [Escherichia coli, Staphylococcus aureus]; 2-((2-amino-6-oxo-6,9-dihydro-1H-purin-8-yl)thio)-N-ethyl-N-methylpropanamide [Escherichia coli, Staphylococcus aureus]; 2-((2-amino-6-oxo-6,9-dihydro-1H-purin-8-yl)thio)-N-isobutylacetamide [Escherichia coli, Staphylococcus aureus]; 2-((2-amino-6-oxo-6,9-dihydro-1H-purin-8-yl)thio)-N-methylacetamide [Escherichia coli, Staphylococcus aureus]; 2-amino-8-((2,3-dihydroxypropyl)thio)-1,9-dihydro-6Hpurin-6-one [Escherichia coli, Staphylococcus aureus]; 2-amino-8-((2,3-dimethylbenzyl)thio)-1,9-dihydro-6Hpurin-6-one [Escherichia coli, Staphylococcus aureus]; 2-amino-8-((2,4-difluorobenzyl)thio)-1,9-dihydro-6H-purin-6-one [Escherichia coli, Staphylococcus aureus]; 2-amino-8-((2,5-dimethylbenzyl)thio)-1,9-dihydro-6Hpurin-6-one [Escherichia coli, Staphylococcus aureus]; 2-amino-8-((2,6-difluorobenzyl)thio)-1,9-dihydro-6H-purin-6-one [Escherichia coli, Staphylococcus aureus]; 2-amino-8-((2-(2-oxopyrrolidin-1-yl)ethyl)thio)-1,9-dihydro-6H-purin-6-one [Escherichia coli, Staphylococcus aureus]; 2-amino-8-((2-(4-bromophenyl)-2-oxoethyl)thio)-1,9-dihydro-6H-purin-6-one [Escherichia coli, Staphylococcus aureus]; 2-amino-8-((2-(trifluoromethyl)benzyl)thio)-1,9-dihydro-6Hpurin-6-one [Escherichia coli, Staphylococcus aureus]; 2-amino-8-((2-bromobenzyl)thio)-1,9-dihydro-6H-purin-6-one [Escherichia coli, Staphylococcus aureus]; 2-amino-8-((2-chlorobenzyl)thio)-1,9-dihydro-6H-purin-6-one [Escherichia coli, Staphylococcus aureus]; 2-amino-8-((2-fluoro-3-methylbenzyl)thio)-1,9-dihydro-6Hpurin-6-one [Escherichia coli, Staphylococcus aureus]; 2-amino-8-((2-fluoro-4-methoxybenzyl)thio)-1,9-dihydro-6H-purin-6-one [Escherichia coli, Staphylococcus aureus]; 2-amino-8-((2-fluoro-5-methylbenzyl)thio)-1,9-dihydro-6Hpurin-6-one [Escherichia coli, Staphylococcus aureus]; 2-amino-8-((2-fluorobenzyl)thio)-1,9-dihydro-6H-purin-6-one [Escherichia coli, Staphylococcus aureus]; 2-amino-8-((2-hydroxyethyl)thio)-1,9-dihydro-6H-purin-6-one [Escherichia coli, Staphylococcus aureus]; 2-amino-8-((2-methoxyethyl)thio)-1,9-dihydro-6H-purin-6-one [Escherichia coli, Staphylococcus aureus]; 2-amino-8-((2-methylbenzyl)thio)-1,9-dihydro-6H-purin-6-one [Escherichia coli, Staphylococcus aureus]; 2-amino-8-((2-nitrobenzyl)thio)-1,9-dihydro-6H-purin-6-one [Escherichia coli, Staphylococcus aureus]; 2-amino-8-((2-oxo-2-phenylethyl)thio)-1,9-dihydro-6Hpurin-6-one [Escherichia coli, Staphylococcus aureus]; 2-amino-8-((3,3,3-trifluoro-2-hydroxypropyl)thio)-1,9-dihydro-6H-purin-6-one [Escherichia coli, Staphylococcus aureus]; 2-amino-8-((3,4-difluorobenzyl)thio)-1,9-dihydro-6H-purin-6-one [Escherichia coli, Staphylococcus aureus]; 2-amino-8-((3,5-bis(trifluoromethyl)benzyl)thio)-1,9-dihydro-6H-purin-6-one [Escherichia coli, Staphylococcus aureus]; 2-amino-8-((3,5-dimethylbenzyl)thio)-1,9-dihydro-6Hpurin-6-one [Escherichia coli, Staphylococcus aureus]; 2-amino-8-((3-(trifluoromethoxy)benzyl)thio)-1,9-dihydro-6H-purin-6-one [Escherichia coli, Staphylococcus aureus]; 2-amino-8-((3-bromobenzyl)thio)-1,9-dihydro-6H-purin-6-one [Escherichia coli, Staphylococcus aureus]; 2-amino-8-((3-chlorobenzyl)thio)-1,9-dihydro-6H-purin-6-one [Escherichia coli, Staphylococcus aureus]; 2-amino-8-((3-fluorobenzyl)thio)-1,9-dihydro-6H-purin-6-one [Escherichia coli, Staphylococcus aureus]; 2-amino-8-((3-hydroxypropyl)thio)-1,9-dihydro-6H-purin-6-one [Escherichia coli, Staphylococcus aureus]; 2-amino-8-((3-methoxybenzyl)thio)-1,9-dihydro-6H-purin-6-one [Escherichia coli, Staphylococcus aureus]; 2-amino-8-((3-methylbenzyl)thio)-1,9-dihydro-6H-purin-6-one [Escherichia coli, Staphylococcus aureus]
Inhibitors (-): 2-amino-8-((3-nitrobenzyl)thio)-1,9-dihydro-6H-purin-6-one [Escherichia coli, Staphylococcus aureus]; 2-amino-8-((4-(trifluoromethoxy)benzyl)thio)-1,9-dihydro-6H-purin-6-one [Escherichia coli, Staphylococcus aureus]; 2-amino-8-((4-(trifluoromethyl)benzyl)thio)-1,9-dihydro-6Hpurin-6-one [Escherichia coli, Staphylococcus aureus]; 2-amino-8-((4-bromobenzyl)thio)-1,9-dihydro-6H-purin-6-one [Escherichia coli, Staphylococcus aureus]; 2-amino-8-((4-chlorobenzyl)thio)-1,9-dihydro-6H-purin-6-one [Escherichia coli, Staphylococcus aureus]; 2-amino-8-((4-fluoro-2-methylbenzyl)thio)-1,9-dihydro-6Hpurin-6-one [Escherichia coli, Staphylococcus aureus]; 2-amino-8-((4-fluoro-3-methylbenzyl)thio)-1,9-dihydro-6Hpurin-6-one [Escherichia coli, Staphylococcus aureus]; 2-amino-8-((4-fluorobenzyl)thio)-1,9-dihydro-6H-purin-6-one [Escherichia coli, Staphylococcus aureus]; 2-amino-8-((4-methoxybenzyl)thio)-1,9-dihydro-6H-purin-6-one [Escherichia coli, Staphylococcus aureus]; 2-amino-8-(benzylthio)-1,9-dihydro-6H-purin-6-one [Escherichia coli, Staphylococcus aureus]; 3-(((2-amino-6-oxo-6,9-dihydro-1H-purin-8-yl)thio)methyl)-benzoic acid [Escherichia coli, Staphylococcus aureus]; 3-(((2-amino-6-oxo-6,9-dihydro-1H-purin-8-yl)thio)methyl)-benzonitrile [Escherichia coli, Staphylococcus aureus]; 4-(((2-amino-6-oxo-6,9-dihydro-1H-purin-8-yl)thio)methyl)-3-fluorobenzonitrile [Escherichia coli, Staphylococcus aureus]; 4-(((2-amino-6-oxo-6,9-dihydro-1H-purin-8-yl)thio)methyl)-benzonitrile [Escherichia coli, Staphylococcus aureus]; 5-(((2-amino-6-oxo-6,9-dihydro-1H-purin-8-yl)thio)methyl)-2-fluorobenzonitrile [Escherichia coli, Staphylococcus aureus]; 8-((2-(1,3-dioxan-2-yl)ethyl)thio)-2-amino-1,9-dihydro-6Hpurin-6-one [Escherichia coli, Staphylococcus aureus]; 8-((2-([1,1'-biphenyl]-4-yl)-2-oxoethyl)thio)-2-amino-1,9-dihydro-6H-purin-6-one [Escherichia coli, Staphylococcus aureus]; 8-mercaptoguanine [Escherichia coli, Staphylococcus aureus]; synthesis of a series of S-functionalized 8-mercaptoguanine analogues as substrate-site inhibitors of enzyme HPPK, binding structure analysis, and comparison of inhibition efficiency with the enzymes from Staphylococcus aureus and Escherichia coli, KD values, overview [Escherichia coli, Staphylococcus aureus]
Function: metabolism (the enzyme is a member of the folate biosynthesis pathway) [Staphylococcus aureus, Escherichia coli]
Crystal structure: purified recombinant detagged enzyme in complex with different inhibitors and AMPCPP, sitting-drop vapor diffusion method, mixing of 2.2 mg/ml protein in 20 mM Tris-HCl buffer, pH 8.0, 100 mM NaCl, with reservoir solution containing 20% w/v PEG 4000, 0.1 M TrisCl, and 0.172 M CaCl2, or 0.1 M HEPES-NaOH, pH 7.5, 0.2 M CaCl2, and 25-30% PEG 4000, 16-20°C, addition of 2 mM MgCl2, 1 mM AMPCPP, and 1 mM of inhibitor, X-ray diffraction structure determination and analysis, molecular replacement [Escherichia coli]; purified recombinant enzyme in complex with AMPCPP and different inhibitors, sitting-drop vapor diffusion method, mixing of 6.9 mg/ml protein in in 20 mM Tris-HCl buffer, pH 8.0, 100 mM NaCl, with reservoir solution containing 0.186 M sodium nitrate, 18.4% w/v PEG 3000, 2 mM MgCl2, 1 mM AMPCPP, and 1 mM inhibitor or 0.1 M Tris-HCl, pH 8.5, 0.2 M MgCl2, 20% PEG 8000, 0.05 M sodium thiocyanate, 1 mM AMPCPP, and 1 mM inhibitor, X-ray diffraction structure determination and analysis, molecular replacement [Staphylococcus aureus]
Cloning: recombinant expression of His6-tagged enzyme in Escherichia coli strain BL21(DE3) [Escherichia coli]
Purification: recombinant His6-tagged enzyme from Escherichia coli strain BL21(DE3) by nickel affinity chromatography, tag cleavage by TEV protease, and gel filtration [Escherichia coli]

Enzyme: EC 2.7.6.3: 2-amino-4-hydroxy-6-hydroxymethyldihydropteridine diphosphokinase.
Chhabra 2010, Names used: 6-hydroxymethyl-7,8-dihydropterin pyrophosphokinase; HPPK
Shi 2012a, Protein: folK (P26281)
Shi 2012a, Names used: 6-hydroxymethyl-7,8-dihydropterin pyrophosphokinase; HPPK
Shi 2012b, Protein: folK (P26281)
Shi 2012b, Names used: 6-hydroxymethyl-7,8-dihydropterin pyrophosphokinase; HPPK
Pemble 2010, Protein: A0A6B2JKF9 [Francisella tularensis, Francisella tularensis LVS]
Pemble 2010, Names used: 6-hydroxymethyl-7,8-dihydropterin pyrophosphokinase-dihydropteroate synthase (HPPK-DHPS, bifunctional enzyme) [Francisella tularensis]; HPPK [Francisella tularensis]
Yan 2011, Protein: folK (P26281)
Yan 2011, Names used: 6-hydroxymethyl-7,8-dihydropterin pyrophosphokinase; HPPK
Gao 2015, Protein: folK (P26281)
Gao 2015, Names used: 6-hydroxymethyl-7,8-dihydropterin pyrophosphokinase; HPPK
Yun 2014, Protein: folK (P26281) (gene folK)
Yun 2014, Names used: 2-amino-4-hydroxy-6-hydroxymethyldihydropteridine pyrophosphokinase; 6-hydroxymethyl-7,8-dihydropterin pyrophosphokinase; HPPK; PPPK
Shaw 2014, Protein: folK (Q5NGA7) (gene folK, single copy gene) [Francisella tularensis, Francisella tularensis SCHU S4]
Shaw 2014, Names used: 2-amino-4-hydroxy-6-hydroxymethyldihydropteridine diphosphokinase [Francisella tularensis]; 2-amino-4-hydroxy-6-hydroxymethyldihydropteridine pyrophosphokinase/dihydropteroate synthase [Francisella tularensis]; 6-hydroxymethyl-7,8-dihydropterin pyrophosphokinase [Francisella tularensis]; FtHPPK-DHPS [Francisella tularensis]; HPPK [Francisella tularensis]
Dennis 2014, Names used: 6-hydroxymethyl-7,8-dihydropterin pyrophosphokinase; HPPK
Dennis 2016, Protein: folK (P26281) [Escherichia coli]
Dennis 2016, Names used: 6-hydroxymethyl-7,8-dihydropterin pyrophosphokinase [Staphylococcus aureus, Escherichia coli]; HPPK [Staphylococcus aureus, Escherichia coli]